Curated chemical-gene interactions, Comparative Toxicogenomics Database
Organism: Homo sapiens

The compound results in increased expression of mRNA:
- BAD, CASP14, COX6A1, DDIT3, GADD45A, GADD45G, MADD, MAP2K1, PDCD10, PDCD5, TNFSF10 (PMID 23088786)

The compound results in increased activity of protein:
- CASP3, CASP9, TOP2A (PMID 23088786)

The compound results in increased expression of protein:
- H2AX (PMID 23088786)

The compound results in increased cleavage of protein:
- PARP1 (PMID 23088786)

The compound binds to protein:
- TOP2A (PMID 23088786)

Interactions in context:
- Acetylcysteine inhibits the reaction [the compound results in increased activity of CASP3 protein] (PMID 23088786)
- Acetylcysteine inhibits the reaction [the compound results in increased activity of CASP9 protein] (PMID 23088786)

Effects on cell and tissue processes:
- the compound results in increased apoptotic process, in Hepatocytes, Cell Line, Tumor (PMID 23088786)
- Acetylcysteine inhibits the reaction [the compound results in increased apoptotic process], in Hepatocytes, Cell Line, Tumor (PMID 23088786)
- the compound results in decreased cellular metabolic process, in Hepatocytes, Cell Line, Tumor (PMID 23088786)
- the compound results in increased cellular response to DNA damage stimulus, in Hepatocytes, Cell Line, Tumor (PMID 23088786)
- the compound results in increased cellular response to DNA damage stimulus, in HL-60 Cells (PMID 23088786)
- [the compound results in increased cellular response to DNA damage stimulus] which results in decreased DNA biosynthetic process, in Hepatocytes, Cell Line, Tumor (PMID 23088786)
- [the compound results in increased cellular response to DNA damage stimulus] which results in increased expression of H2AX protein, in Hepatocytes, Cell Line, Tumor (PMID 23088786)
- [the compound results in increased cellular response to DNA damage stimulus] which results in increased expression of H2AX protein, in HL-60 Cells (PMID 23088786)
- [the compound results in increased DNA topoisomerase type II (double strand cut, ATP-hydrolyzing) activity] which results in increased DNA binding, in Hepatocytes, Cell Line, Tumor (PMID 23088786)
- the compound results in decreased DNA biosynthetic process, in Hepatocytes, Cell Line, Tumor (PMID 23088786)
- the compound results in increased DNA topoisomerase type II (double strand cut, ATP-hydrolyzing) activity, in Hepatocytes, Cell Line, Tumor (PMID 23088786)
- [the compound affects mitotic cell cycle process] which affects G0 to G1 transition, in Hepatocytes, Cell Line, Tumor (PMID 23088786)
- Acetylcysteine inhibits the reaction [[the compound affects mitotic cell cycle process] which affects G0 to G1 transition], in Hepatocytes, Cell Line, Tumor (PMID 23088786)
- benzoylcarbonyl-aspartyl-glutamyl-valyl-aspartyl-fluoromethyl ketone inhibits the reaction [[the compound affects mitotic cell cycle process] which affects G0 to G1 transition], in Hepatocytes, Cell Line, Tumor (PMID 23088786)
- benzyloxycarbonylvalyl-alanyl-aspartyl fluoromethyl ketone inhibits the reaction [[the compound affects mitotic cell cycle process] which affects G0 to G1 transition], in Hepatocytes, Cell Line, Tumor (PMID 23088786)
- the compound affects mitotic cell cycle process, in Hepatocytes, Cell Line, Tumor (PMID 23088786)
- [the compound binds to and results in increased activity of TOP2A protein] which results in increased protein-DNA complex, in Hepatocytes, Cell Line, Tumor (PMID 23088786)
- the compound affects regulation of mitochondrial membrane potential, in Hepatocytes, Cell Line, Tumor, Mitochondria (PMID 23088786)
- Acetylcysteine inhibits the reaction [the compound affects regulation of mitochondrial membrane potential], in Hepatocytes, Cell Line, Tumor, Mitochondria (PMID 23088786)

Compound: 10'(Z),13'(E),15'(E)-heptadecatrienylhydroquinone (MeSH C471674)
